NPHP3 (Homo sapiens): relations recorded in Comparative Toxicogenomics Database
Pathway Commons computed the links between genes from records about chemicals. Many just mean that two genes share a chemical or a treatment in the cited papers.

NPHP3 has its expression controlled by PIK3CA [PMID 20453058].
NPHP3 has its state changed by OGA.
NPHP3 is affected by 17beta-estradiol [PMID 31614463]; CGP 52608 [PMID 28238834]; Enterolactone [PMID 19167446]; acrolein [PMID 32699268]; aflatoxin B1 [PMID 30157460]; all-trans-retinoic acid [PMID 33167477]; alpha-pinene [PMID 32699268]; aristolochic acid A [PMID 33212167]; butanal [PMID 26079696]; coumestrol [PMID 19167446]; cyclosporin A [PMID 21632981]; enzyme inhibitor [PMID 23301498]; formaldehyde [PMID 23649840]; methyl methanesulfonate [PMID 23649840]; ozone [PMID 32699268]; sodium arsenite [PMID 34032870]; temozolomide [PMID 31758290]; urethane [PMID 28818685]; valproic acid [PMID 25979313]; volatile organic compound [PMID 32699268].
NPHP3 is in a complex with RORA.